Reaction: L-histidine (MNXM1107769) [side 1] + L-valine (MNXM199) [side 2] = L-histidine (MNXM1107769) [side 2] + L-valine (MNXM199) [side 1]
Mass and charge balanced. Transport between compartments.
Compounds:
- L-histidine (MNXM1107769; chebi:57595), C6H9N3O2, charge 0, SMILES [NH3+][C@@H](CC1=CNC=N1)C(=O)[O-]
- L-valine (MNXM199; chebi:57762), C5H11NO2, charge 0, SMILES CC(C)[C@H]([NH3+])C(=O)[O-]

The same reaction in each source database:
- BiGG: L-Histidine [cytosol] + L-Valine [extracellular] = L-Valine [cytosol] + L-Histidine [extracellular]
- VMH: L-histidine [extracellular] + L-valine [cytosol] => L-histidine [cytosol] + L-valine [extracellular]

Names: Amino Acid-Polyamine-Organocation (APC)
EC numbers: 2.A.3.8.15
Source identifiers: BiGG r2052, VMH r2052
MetaNetX MNXR105961
